Caption: Schematic diagram depicting that Wnt and Netrin pathways orthogonally regulate PLM neurite branching. Secreted Wnt glycoproteins CWN-1, EGL-20 and CWN-2 are marked in orange and purple, respectively, which form discrete graded distribution along the anterior-posterior axis to regulate the stereotyped PLM branching pattern. It should be noted that, although shown to be distributed in a directional concentration gradient here, genetic experiments in this work suggest that EGL-20 functions somewhat independent of its expression patterns. UNC-6/Netrin acts through the DCC receptor UNC-40 to promote F-actin nucleation within a narrow zone along the anterior-posterior axis that is defined by the repulsive Wnt signaling at both ends. UNC-6, which is distributed in a concentration gradient that is high in the ventral, then promotes branch extension towards the ventral side.
Paper: A Wnt-planar polarity pathway instructs neurite branching by restricting F-actin assembly through endosomal signaling. Chun-Hao Chen, et al. PLoS Genet. 2017 Apr;13(4):e1006720. PMC5398721, F8
Pathway figure: A Wnt-planar polarity pathway instructs neurite branching by restricting F-actin assembly through endosomal signaling
